MNXR185746: reaction in the MetaNetX namespace

Reaction: (2R)-3-{[1-(5,6-dihydropyridin-2-yl)-2-hydroxy-2-{3-[(1E)-prop-1-en-1-yl]oxiran-2-yl}ethyl]sulfanyl}-2-acetamidopropanoate = 2-(3-{3-[(1E)-prop-1-en-1-yl]oxiran-2-yl}oxiran-2-yl)-5,6-dihydropyridine + N-acetyl-L-cysteine
Mass and charge balanced.
Compounds:
- (2R)-3-{[1-(5,6-dihydropyridin-2-yl)-2-hydroxy-2-{3-[(1E)-prop-1-en-1-yl]oxiran-2-yl}ethyl]sulfanyl}-2-acetamidopropanoate (MNXM818436; metacycM:CPD-19925), C17H23N2O5S, charge -1, SMILES C/C=C/C1OC1C(O)C(SC[C@H](NC(C)=O)C(=O)[O-])C1=NCCC=C1
- 2-(3-{3-[(1E)-prop-1-en-1-yl]oxiran-2-yl}oxiran-2-yl)-5,6-dihydropyridine (MNXM818437; metacycM:CPD-19926), C12H15NO2, charge 0, SMILES C/C=C/C1OC1C1OC1C1=NCCC=C1
- N-acetyl-L-cysteine (MNXM98606; chebi:78236), C5H8NO3S, charge -1, SMILES CC(=O)N[C@@H](CS)C(=O)[O-]

The same reaction in each source database:
- MetaCyc RXN-18632: N-acetyl-L-cysteine + 2-(3-{3-[(1E)-prop-1-en-1-yl]oxiran-2-yl}oxiran-2-yl)-5,6-dihydropyridine => (2R)-3-{[1-(5,6-dihydropyridin-2-yl)-2-hydroxy-2-{3-[(1E)-prop-1-en-1-yl]oxiran-2-yl}ethyl]sulfanyl}-2-acetamidopropanoate
- ModelSEED rxn44474: Acetylcysteine + 2-(3-{3-[(1E)-prop-1-en-1-yl]oxiran-2-yl}oxiran-2-yl)-5,6-dihydropyridine = (2R)-3-{[1-(5,6-dihydropyridin-2-yl)-2-hydroxy-2-{3-[(1E)-prop-1-en-1-yl]oxiran-2-yl}ethyl]sulfanyl}-2-acetamidopropanoate
